SSU72 (SGD:S000005166)
GO-CAM causal activity model. Organism: Saccharomyces cerevisiae S288C.

Annotated activities:
- SSU72 has RNA polymerase II CTD heptapeptide repeat phosphatase activity [PMID 22235117]
- SSU72 acts in transcription antitermination [PMID 12453421]
- SSU72 acts in transcriptional start site selection at RNA polymerase II promoter [PMID 8657130]
- SSU72 acts in termination of RNA polymerase II transcription [PMID 22235117]
- SSU72 acts in mRNA 3'-end processing [PMID 12704082]
- SSU72 acts in termination of RNA polymerase II transcription, exosome-dependent [PMID 12944462]
- SSU72 acts in termination of RNA polymerase II transcription, poly(A)-coupled [PMID 12819204]
- SSU72 acts in transcription elongation by RNA polymerase II [PMID 17101794]
- SSU72 acts in sno(s)RNA transcription [PMID 12660165]
- SSU72 acts in transcription initiation at RNA polymerase II promoter [PMID 11046131]
- SSU72 has phosphoprotein phosphatase activity [PMID 12660165]
- SSU72 has protein serine/threonine phosphatase activity [PMID 22235117]
- SSU72 has protein tyrosine phosphatase activity [PMID 12660165]
Other statements:
- SSU72 (located in nucleus) [PMID 11046131]
- SSU72 (part of mRNA cleavage and polyadenylation specificity factor complex) [PMID 12453421]
- termination of RNA polymerase II transcription, poly(A)-coupled